RHOV (ras homolog gene family, member V)
Signalling relations curated in SPIKE. Organism: Homo sapiens.

Member of: Rho GTPases (family)